Left side:
- an N-(38-hydroxyoctatriacontenoyl)-sphing-4-enine [N-(ω-hydroxyoctatriacontenoyl)sphingosine]: CHEBI:157650; formula C56H109NO4, charge 0; SMILES CCCCCCCCCCCCC/C=C/[C@@H](O)[C@H](CO)NC(=O)[1*]CO
- a (9Z,12Z)-octadecadienoyl-containing triacyl-sn-glycerol [linoleoyl containing 1,2,3-triacyl-sn-glycerol]: CHEBI:144774; formula C23H36O6R2, charge 0; SMILES [1*]C(=O)OC[C@H](COC([3*])=O)OC([2*])=O
Right side:
- an N-(38-(9Z,12Z-octadecadienoyloxy)-octatriacontenoyl)-sphing-4-enine [N-(ω-linoleoyloxy-octatriacontenoyl)sphingosine]: CHEBI:157661; formula C74H139NO5, charge 0; SMILES CCCCC/C=C\C/C=C\CCCCCCCC(=O)OC[1*]C(=O)N[C@@H](CO)[C@H](O)/C=C/CCCCCCCCCCCC
- a diacylglycerol [diglyceride]: CHEBI:18035; formula C5H6O5R2, charge 0; SMILES *OCC(CO*)O*
Reaction SMILES (left to right): CCCCCCCCCCCCC/C=C/[C@@H](O)[C@H](CO)NC(=O)[1*]CO.[1*]C(=O)OC[C@]([H])(COC([3*])=O)OC([2*])=O>>CCCCC/C=C\C/C=C\CCCCCCCC(=O)OC[1*]C(=O)N[C@@H](CO)[C@H](O)/C=C/CCCCCCCCCCCC.*OCC(CO*)O*
Status: approved, chemically balanced.

Enzymes curated in Swiss-Prot (2 proteins, 2 organisms):
- Homo sapiens (Human): PNPLA1, Omega-hydroxyceramide transacylase (Q8N8W4; physiological direction left-to-right; by similarity)
- Mus musculus (Mouse): Pnpla1, Omega-hydroxyceramide transacylase (Q3V1D5; physiological direction left-to-right; curator inference; PMID:28248300)

Literature: PMID:28248300

These participants make up RHEA:65688: an N-(38-hydroxyoctatriacontenoyl)-sphing-4-enine + a (9Z,12Z)-octadecadienoyl-containing triacyl-sn-glycerol = an N-(38-(9Z,12Z-octadecadienoyloxy)-octatriacontenoyl)-sphing-4-enine + a diacylglycerol
Gene Ontology function: GO:0106341 omega-hydroxyceramide transacylase activity
Specific form of: an N-(omega-hydroxy-ultra-long chain fatty acyl)-sphing-4-enine + a (9Z,12Z)-octadecadienoyl-containing triacyl-sn-glycerol = an N-(omega-(9Z,12Z-octadecadienoyloxy)-ultra-long chain fatty acyl)-sphing-4-enine + a diacylglycerol (RHEA:65692)
